Protein kinase CD (PKCD) activation by proteolytic cleavage downstream of tumor necrosis factor (TNF) signaling in dopaminergic neurons
Proteolytic activation of proapoptotic kinase protein kinase Cδ by tumor necrosis factor α death receptor signaling in dopaminergic neurons during neuroinflammation. Richard Gordon, et al. J Neuroinflammation. 2012;9:82-82. PMC3419619, F8

Schematic of protein kinase Cδ (PKCδ) activation by proteolytic cleavage downstream of tumor necrosis factor (TNF) signaling in dopaminergic neurons. (1) Sustained TNF signaling leads to caspase-8 activation, presumably by autoproteolytic cleavage at the receptor complex (2). Active caspase-8 leads to downstream activation of caspase-3, which can be blocked by the caspase-8 inhibitor IETD-fmk (3). Caspase-3 activates PKCδ by proteolytic cleavage (4) at the hinge region (shown in red), releasing the catalytic fragment and causing constitutive activation of the kinase (5). The constitutively active PKCδ catalytic fragment mediates proapoptotic signaling by phosphorylation of its downstream substrates, resulting in DNA fragmentation and dopaminergic cell death (6). Blocking the PKCδ signaling pathway using siRNA, targeted gene knockout or a caspase-3 cleavage-resistant mutant can protect against dopaminergic cell death induced by TNF toxicity.

Candidate Homo sapiens genes, from OCR of the figure and alias matching: TRADD, FADD, TRAF2
